Organism: Eremothecium gossypii (strain ATCC 10895 / CBS 109.51 / FGSC 9923 / NRRL Y-1056) (Yeast) (Ashbya gossypii)

Member: Acyl-coenzyme A oxidase, gene POX1 (AER358C), UniProt Q756A9, EC 1.3.3.6
  a 2,3-saturated acyl-CoA + O2 = a (2E)-enoyl-CoA + H2O2 [RHEA:38959]
  Cofactors: FAD
  Location: Peroxisome

Pathway: peroxisomal fatty acid beta-oxidation (lipid metabolism) in Eremothecium gossypii (strain ATCC 10895 / CBS 109.51 / FGSC 9923 / NRRL Y-1056) (Yeast) (Ashbya gossypii).
